Ligand: CNTNAP1
Organism: Homo sapiens
Protein name: Contactin-associated protein 1

Receptors in cell-cell communication lists:
- RTN4 (Reticulon-4): listed by Baccin 2019 (via LIANA), OmniPath ligrecextra; most lists have ligand and receptor the other way round; PMID 14592966
- CNTN1 (Contactin-1): listed by NicheNet v1; predicted
- NFASC (Neurofascin): listed by ConnectomeDB2025; inferred from the human pair; PMID 11839274
- NLGN1 (Neuroligin-1): listed by NicheNet v1; predicted
- PTPRB (Receptor-type tyrosine-protein phosphatase beta): listed by NicheNet v1; predicted